ZNF438: pathway-derived functional interactions
Reactome functional interaction network. Organism: Homo sapiens.

ZNF438 is acted on by [expression control] FOS, JUN.